Participants:
- (7S)-hydroperoxy-(4Z,8E,10Z,13Z,16Z,19Z)-docosahexaenoate [7S-hydroperoxy-(4Z,8E,10Z,13Z,16Z,19Z)-docosahexaenoate(1−)]: CHEBI:156049; formula C22H31O4, charge -1; SMILES CC/C=C\C/C=C\C/C=C\C/C=C\C=C\[C@H](C/C=C\CCC(=O)[O-])OO
- O2 [dioxygen]: CHEBI:15379; formula O2, charge 0; SMILES O=O
- (7S,14S)-dihydroperoxy-(4Z,8E,10Z,12E,16Z,19Z)-docosahexaenoate [7S,14S-dihydroperoxy-(4Z,8E,10Z,12E,16Z,19Z)-docosahexaenoate(1−)]: CHEBI:156082; formula C22H31O6, charge -1; SMILES CC/C=C\C/C=C\C[C@@H](/C=C/C=C\C=C\[C@H](C/C=C\CCC(=O)[O-])OO)OO
Reaction SMILES (left to right): CC/C=C\C/C=C\C/C=C\C/C=C\C=C\[C@H](C/C=C\CCC(=O)[O-])OO.O=O>>CC/C=C\C/C=C\C[C@@H](/C=C/C=C\C=C\[C@H](C/C=C\CCC(=O)[O-])OO)OO
Status: approved, chemically balanced.

Enzymes curated in Swiss-Prot (10 proteins, 7 organisms):
- Homo sapiens (Human): ALOX15, Polyunsaturated fatty acid lipoxygenase ALOX15 (P16050; physiological direction left-to-right; experimental; PMID:32404334); ALOX12, Polyunsaturated fatty acid lipoxygenase ALOX12 (P18054; physiological direction left-to-right; experimental; PMID:32404334)
- Bos taurus (Bovine): ALOX15, Polyunsaturated fatty acid lipoxygenase ALOX15 (P27479; physiological direction left-to-right; by similarity)
- Mus musculus (Mouse): Alox15, Polyunsaturated fatty acid lipoxygenase ALOX15 (P39654; physiological direction left-to-right; by similarity); Alox12, Polyunsaturated fatty acid lipoxygenase ALOX12 (P39655; physiological direction left-to-right; by similarity)
- Oryctolagus cuniculus (Rabbit): ALOX15, Polyunsaturated fatty acid lipoxygenase ALOX15 (P12530; physiological direction left-to-right; by similarity)
- Pongo abelii (Sumatran orangutan) (Pongo pygmaeus abelii): ALOX15, Polyunsaturated fatty acid lipoxygenase ALOX15 (Q5RBE8; physiological direction left-to-right; by similarity)
- Rattus norvegicus (Rat): Alox12, Polyunsaturated fatty acid lipoxygenase ALOX12 (F1LQ70; physiological direction left-to-right; by similarity); Alox15, Polyunsaturated fatty acid lipoxygenase ALOX15 (Q02759; physiological direction left-to-right; by similarity)
- Sus scrofa (Pig): ALOX15, Polyunsaturated fatty acid lipoxygenase ALOX15 (P16469; physiological direction left-to-right; by similarity)

Literature: PMID:32404334

These participants make up RHEA:64724: (7S)-hydroperoxy-(4Z,8E,10Z,13Z,16Z,19Z)-docosahexaenoate + O2 = (7S,14S)-dihydroperoxy-(4Z,8E,10Z,12E,16Z,19Z)-docosahexaenoate
